Curated chemical-gene interactions, Comparative Toxicogenomics Database
Organism: Homo sapiens

Effects on cell and tissue processes:
- the compound results in increased CD4-positive, alpha-beta T cell differentiation involved in immune response, in CD4-Positive T-Lymphocytes (PMID 34009959)
- the compound results in increased CD8-positive, alpha-beta T cell differentiation involved in immune response, in CD8-Positive T-Lymphocytes (PMID 34009959)
- the compound results in increased positive regulation of type II interferon production, in T-Lymphocytes (PMID 34009959)

Compound: BNT162 Vaccine (MeSH D000090982)
